L-saccharopine oxidase
EC 1.5.3.18
Class: Oxidoreductases > Acting on the CH-NH group of donors > With oxygen as acceptor
Systematic name: L-saccharopine:oxygen oxidoreductase (L-glutamate-forming)
Also called: FAP2

Reaction
- N6-(L-1,3-dicarboxypropyl)-L-lysine + H2O + O2 = (S)-2-amino-6-oxohexanoate + L-glutamate + H2O2

Reactions in KEGG
- N6-(L-1,3-Dicarboxypropyl)-L-lysine + H2O + Oxygen <=> L-2-Aminoadipate 6-semialdehyde + L-Glutamate + Hydrogen peroxide (R09495)

Substrates
- N6-(L-1,3-dicarboxypropyl)-L-lysine; H2O; O2

Products
- (S)-2-amino-6-oxohexanoate; L-glutamate; H2O2

Comment
- The enzyme is involved in pipecolic acid biosynthesis. A flavoprotein (FAD).

Orthologs
- L-saccharopine oxidase (FAP2, K17833)

History
- EC 1.5.3.18 created 2011

References
- Yoshida N et al. Characterization of two fructosyl-amino acid oxidase homologs of Schizosaccharomyces pombe. J Biosci Bioeng 97:278-80 (2004) PMID:16233628
- Wickwire BM et al. Pipecolic acid biosynthesis in Rhizoctonia leguminicola. II. Saccharopine oxidase: a unique flavin enzyme involved in pipecolic acid biosynthesis. J Biol Chem 265:14748-53 (1990) PMID:2394693
